Pathway: L-threonine biosynthesis
Organism: Thermoplasma acidophilum (strain ATCC 25905 / DSM 1728 / JCM 9062 / NBRC 15155 / AMRC-C165)

Class: Amino-acid biosynthesis

Sub-pathway: L-threonine from L-aspartate
Step 4 of 5: Homoserine kinase, gene thrB (Ta0530), UniProt Q9HKR6, EC 2.7.1.39
  L-homoserine + ATP = O-phospho-L-homoserine + ADP + H(+) [RHEA:13985]
  Location: Cytoplasm
  Evidence for the pathway: by sequence model
